Pathway figure: Molecular and Metabolic Mechanism of Low-Intensity Pulsed Ultrasound Improving Muscle Atrophy in Hindlimb Unloading Rats
Paper: Molecular and Metabolic Mechanism of Low-Intensity Pulsed Ultrasound Improving Muscle Atrophy in Hindlimb Unloading Rats. Lijun Sun, et al. Int J Mol Sci. 2021 Nov;22(22):12112. PMC8625684, F10

Caption: (A) Differential metabolic pathways between UL and 80 mW/cm2 groups. The color (light to dark) of the point represents the p value (Y-axis), and the size of the point represents the metabolic pathway impact (X-axis). (A(b)): alanine, aspartate and glutamate metabolism; (A(c)): glycine, serine and threonine metabolism. * p < 0.05 vs. UL group, ** p < 0.01 vs. UL group.
